Lipid IV(A) biosynthesis in Helicobacter pylori (strain J99 / ATCC 700824) (Campylobacter pylori J99)

Class: Glycolipid biosynthesis

Sub-pathway: lipid IV(A) from (3R)-3-hydroxytetradecanoyl-[acyl-carrier-protein] and UDP-N-acetyl-alpha-D-glucosamine
Step 1 of 6: Acyl-[acyl-carrier-protein]--UDP-N-acetylglucosamine O-acyltransferase, gene lpxA (jhp_1289), UniProt Q9ZJL7, EC 2.3.1.129
  a (3R)-hydroxyacyl-[ACP] + UDP-N-acetyl-alpha-D-glucosamine = a UDP-3-O-[(3R)-3-hydroxyacyl]-N-acetyl-alpha-D-glucosamine + holo-[ACP] [RHEA:67812]
  Location: Cytoplasm
  Function: Involved in the biosynthesis of lipid A, a phosphorylated glycolipid that anchors the lipopolysaccharide to the outer membrane of the cell.
  Evidence for the pathway: by sequence model
Step 2 of 6: UDP-3-O-acyl-N-acetylglucosamine deacetylase, gene lpxC (jhp_0373), UniProt Q9ZM50, EC 3.5.1.108
  a UDP-3-O-[(3R)-3-hydroxyacyl]-N-acetyl-alpha-D-glucosamine + H2O = a UDP-3-O-[(3R)-3-hydroxyacyl]-alpha-D-glucosamine + acetate [RHEA:67816]
  Cofactors: Zn(2+)
  Evidence for the pathway: by sequence model
Step 6 of 6: Tetraacyldisaccharide 4'-kinase, gene lpxK (jhp_0311), UniProt Q9ZMB1, EC 2.7.1.130
  a lipid A disaccharide + ATP = a lipid IVA + ADP + H(+) [RHEA:67840]
  Function: Transfers the gamma-phosphate of ATP to the 4'-position of a tetraacyldisaccharide 1-phosphate intermediate (termed DS-1-P) to form tetraacyldisaccharide 1,4'-bis-phosphate (lipid IVA).
  Evidence for the pathway: by sequence model
